EC 2.6.1.1: aspartate transaminase

Other names: aspartate aminotransferase; glutamic--aspartic transaminase; glutamic--oxaloacetic transaminase; transaminase A
Class: Transferases (EC 2.-.-.-) > Transferring nitrogenous groups (EC 2.6.-.-) > Transaminases (EC 2.6.1.-)
Reaction catalysed:
- L-aspartate + 2-oxoglutarate = oxaloacetate + L-glutamate
Rhea reactions: L-aspartate + 2-oxoglutarate = oxaloacetate + L-glutamate (RHEA:21824)
Comments:
- Also acts on L-tyrosine, L-phenylalanine and L-tryptophan.
- This activity can be formed from EC 2.6.1.57 by controlled proteolysis.
Cofactors recorded on its proteins: pyridoxal 5'-phosphate (91)
Pathways recorded on its proteins:
- Amino-acid biosynthesis; L-phenylalanine biosynthesis; L-arogenate from prephenate (L-Asp route) (2)
- Amino-acid biosynthesis; L-phenylalanine biosynthesis; L-arogenate from prephenate (L-Glu route) (2)
- Amino-acid biosynthesis; L-methionine biosynthesis via salvage pathway; L-methionine from S-methyl-5-thio-alpha-D-ribose 1-phosphate (1)

Swiss-Prot proteins (91 in 67 organisms):
- Aquifex aeolicus (strain VF5): aspC (O67781)
- Arabidopsis thaliana (Mouse-ear cress): ASP1 (P46643), ASP2 (P46645), ASP3 (P46644), ASP4 (P46646), ASP5 (P46248), PAT (Q9SIE1)
- Bacillus sp. (strain YM-2): P23034
- Bacillus subtilis (strain 168): aspB (P53001), yhdR (O07587)
- Bos taurus (Bovine): GOT1L1 (Q2T9S8), GOT1 (P33097), GOT2 (P12344)
- Caenorhabditis elegans: got-1.2 (Q22067)
- Catharanthus roseus (Madagascar periwinkle) (Vinca rosea): P85310
- Cereibacter sphaeroides (strain ATCC 17029 / ATH 2.4.9) (Rhodobacter sphaeroides): Rsph17029_2422 (A3PMF8)
- Chlorobaculum tepidum (strain ATCC 49652 / DSM 12025 / NBRC 103806 / TLS) (Chlorobium tepidum): CT0966 (Q8KDS8)
- Comamonas testosteroni (Pseudomonas testosteroni): asD (Q93QX0)
- Corynebacterium glutamicum (strain ATCC 13032 / DSM 20300 / JCM 1318 / BCRC 11384 / CCUG 27702 / LMG 3730 / NBRC 12168 / NCIMB 10025 / NRRL B-2784 / 534): Cgl0240 (Q8NTR2)
- Danio rerio (Zebrafish) (Brachydanio rerio): got2a (Q7SYK7)
- Daucus carota (Wild carrot): P28734
- Dictyostelium discoideum (Social amoeba): aatB (Q54SF7), aatA (Q55F21)
- Equus caballus (Horse): GOT1 (P08906), GOT2 (P08907)
- Escherichia coli (strain K12): aspC (P00509)
- Gallus gallus (Chicken): GOT1 (P00504), GOT2 (P00508)
- Geobacillus stearothermophilus (Bacillus stearothermophilus): aspC (Q59228)
- Haemophilus influenzae (strain ATCC 51907 / DSM 11121 / KW20 / Rd): aspC (P44425)
- Homo sapiens (Human): GOT1L1 (Q8NHS2), GOT1 (P17174), GOT2 (P00505)
- Klebsiella pneumoniae: tyrB (O85746)
- Lupinus angustifolius (Narrow-leaved blue lupine): P26563
- Macaca fascicularis (Crab-eating macaque) (Cynomolgus monkey): GOT1 (Q4R5L1), GOT2 (Q4R559)
- Medicago sativa (Alfalfa): AAT-1 (P28011)
- Methanocaldococcus jannaschii (strain ATCC 43067 / DSM 2661 / JAL-1 / JCM 10045 / NBRC 100440) (Methanococcus jannaschii): MJ0001 (Q60317)
- Methylorubrum extorquens (Methylobacterium dichloromethanicum) (Methylobacterium extorquens): P52069
- Mus musculus (Mouse): Got1l1 (Q7TSV6), Got1 (P05201), Got2 (P05202)
- Musicola paradisiaca (strain Ech703) (Dickeya paradisiaca) (Dickeya dadantii): Dd703_1457 (C6C2Z3)
- Mycobacterium tuberculosis (strain ATCC 25618 / H37Rv): Rv3722c (O69689)
- Nitrosomonas europaea (strain ATCC 19718 / CIP 103999 / KCTC 2705 / NBRC 14298): aatA (Q82WA8)
- Oryctolagus cuniculus (Rabbit): GOT1 (P12343), GOT2 (P12345)
- Oryza sativa subsp. japonica (Rice): Os01g0760600 (P37833)
- Pan troglodytes (Chimpanzee): GOT1 (A5A6K8)
- Petunia hybrida (Petunia): PPA-AT (E9L7A5)
- Pinus pinaster (Maritime pine): AAT (Q5F4K8)
- Pongo abelii (Sumatran orangutan) (Pongo pygmaeus abelii): GOT1 (Q5R691), GOT2 (Q5REB0)
- Pseudomonas aeruginosa (strain ATCC 15692 / DSM 22644 / CIP 104116 / JCM 14847 / LMG 12228 / 1C / PRS 101 / PAO1): aspC (P72173)
- Pseudomonas sp: asD (Q53IZ1)
- Pseudotsuga menziesii (Douglas-fir) (Abies menziesii): P85906, P85951
- Pyrococcus abyssi (strain GE5 / Orsay): aspC (Q9V0L2)
- Pyrococcus horikoshii (strain ATCC 700860 / DSM 12428 / JCM 9974 / NBRC 100139 / OT-3): aspC (O58489)
- Rattus norvegicus (Rat): Got1 (P13221), Got2 (P00507)
- Rhizobium leguminosarum bv. phaseoli: aspC (O86459)
- Rhizobium meliloti (Ensifer meliloti) (Sinorhizobium meliloti): aatB (Q06191)
- Rhizobium meliloti (strain 1021) (Ensifer meliloti) (Sinorhizobium meliloti): aatA (Q02635), aatB (P58350)
- Rickettsia bellii (strain RML369-C): aatA (Q1RGV0)
- Rickettsia conorii (strain ATCC VR-613 / Malish 7): aatA (Q92JE7)
- Rickettsia felis (strain ATCC VR-1525 / URRWXCal2) (Rickettsia azadi): aatA (Q4UND3)
- Rickettsia prowazekii (strain Madrid E): aatA (Q9ZE56)
- Rickettsia typhi (strain ATCC VR-144 / Wilmington): aatA (Q68XV9)
- Saccharolobus solfataricus (strain ATCC 35092 / DSM 1617 / JCM 11322 / P2) (Sulfolobus solfataricus): aspC (P14909)
- Saccharomyces cerevisiae (strain ATCC 204508 / S288c) (Baker's yeast): AAT2 (P23542), AAT1 (Q01802)
- Salmonella typhi: aspC (Q56114)
- Salmonella typhimurium (strain LT2 / SGSC1412 / ATCC 700720): aspC (P58661)
- Schizosaccharomyces pombe (strain 972 / ATCC 24843) (Fission yeast): aat2 (O42652), SPBC725.01 (O94320)
- Streptomyces avermitilis (strain ATCC 31267 / DSM 46492 / JCM 5070 / NBRC 14893 / NCIMB 12804 / NRRL 8165 / MA-4680): aspC1 (Q82DR2)
- Streptomyces griseus: aspC (P36692)
- Streptomyces virginiae (Streptomyces cinnamonensis): aspC (Q60013)
- Sulfolobus acidocaldarius (strain ATCC 33909 / DSM 639 / JCM 8929 / NBRC 15157 / NCIMB 11770): aspC (Q4J8X2)
- Sulfurisphaera tokodaii (strain DSM 16993 / JCM 10545 / NBRC 100140 / 7) (Sulfolobus tokodaii): aspC (Q972A2)
- Sus scrofa (Pig): GOT1 (P00503), GOT2 (P00506)
- Synechocystis sp. (strain ATCC 27184 / PCC 6803 / Kazusa): aspC (Q55128)
- Thermococcus kodakarensis (strain ATCC BAA-918 / JCM 12380 / KOD1) (Pyrococcus kodakaraensis (strain KOD1)): aspC (O93744)
- Thermotoga maritima (strain ATCC 43589 / DSM 3109 / JCM 10099 / NBRC 100826 / MSB8): aspC (Q9X0Y2)
- Thermus aquaticus: aspC (O33822)
- Thermus thermophilus (strain ATCC 27634 / DSM 579 / HB8): aspC (Q56232)
- Xenopus tropicalis (Western clawed frog) (Silurana tropicalis): got2 (Q28F67)
